MNXR186194: reaction in the MetaNetX namespace

Reaction: a [protein] 3-nitrosothio-L-alanine (MNXM164442) + glutathione (MNXM490899) = PROT-CYS (MNXM680837)
Not balanced or not checked.
Compounds:
- a [protein] 3-nitrosothio-L-alanine (MNXM164442; metacycM:Protein-nitrosothiol-L-alanine), C3H4N2O2S*2, charge 0, SMILES [*]N[C@@H](CSN=O)C([*])=O
- glutathione (MNXM490899; chebi:57925), C10H16N3O6S, charge -1, SMILES [NH3+][C@@H](CCC(=O)N[C@@H](CS)C(=O)NCC(=O)[O-])C(=O)[O-]
- PROT-CYS (MNXM680837; seedM:cpd27814), C3H5NOS*2, charge 0, SMILES [*][NH2+][C@@H](C[S-])C([*])=O

The same reaction in each source database:
- ModelSEED rxn45257: GSH + Protein-nitrosothiol-L-alanine = PROT-CYS
